IMAL transport in Acinetobacter baumannii AYE
Subsystem of iCN718, a genome-scale metabolic model of Acinetobacter baumannii AYE. It holds 1 reaction.

1. Maltose transport in via proton symport (MALTt2)
   H+ [extracellular space] + Maltose C12H22O11 [extracellular space] → H+ [cytosol] + Maltose C12H22O11 [cytosol]